EC 2.7.2.4: aspartate kinase (BRENDA) (part 6 of 6)
Reaction: ATP + L-aspartate = ADP + 4-phospho-L-aspartate

Protein in Oryza sativa Japonica Group: Os01g0927900 (Q5JK18) [Yang 2021]
Natural substrates and products in Oryza sativa Japonica Group: ATP + L-aspartate -> ADP + 4-phospho-L-aspartate [Yang 2021]
Inhibitors (-) in Oryza sativa Japonica Group: L-lysine [Yang 2021]; L-threonine [Yang 2021]; insensitive to S-(2-aminoethyl)-L-cysteine at concentrations up to 12 mM [Yang 2021]
Variants in Oryza sativa Japonica Group: S449L (transgenic plants expressing the mutant enzyme show a 6.6fold increased free lysine content) [Yang 2021]; T448M (transgenic plants expressing the mutant enzyme show about 2fold increased free lysine content) [Yang 2021]
Cloning in Oryza sativa Japonica Group: mutant enzymes are expressed in Escherichia coli BL21 cells [Yang 2021]
Application in Oryza sativa Japonica Group: nutrition (enzyme mutants may be used to improve the nutritional quality of rice and other cereal grains) [Yang 2021]
Names used in Oryza sativa Japonica Group: lysC [Yang 2021]

Protein in Amycolatopsis mediterranei: U32 [Zhang 2000]
Substrates and products in Amycolatopsis mediterranei: ATP + L-aspartate -> ADP + 4-phospho-L-aspartate [Zhang 2000]
Inhibitors (-) in Amycolatopsis mediterranei: L-isoleucine (repression of aspartokinase gene transcription) [Zhang 2000]; L-lysine (repression of aspartokinase gene transcription) [Zhang 2000]; L-threonine (repression of aspartokinase gene transcription) [Zhang 2000]
KM in Amycolatopsis mediterranei: 2.3 mM for ATP [Zhang 2000]; 3.4 mM for L-aspartate [Zhang 2000]
Cloning in Amycolatopsis mediterranei: operon encoding aspartokinase cloned and sequenced, introduced into auxotrophic Escherichia coli CGSC5074 and Escherichia coli X6118 and functionally expressed [Zhang 2000]
Purification in Amycolatopsis mediterranei: recombinant enzyme, expressed in E. coli [Zhang 2000]

Protein in Brevibacillus brevis: ATCC 10068 [Hitchcock 1976]
Natural substrates and products in Brevibacillus brevis: ATP + L-aspartate <=> ADP + 4-phospho-L-aspartate (first step common to the biosynthesis of L-lysine, L-threonine, isoleucine and methionine) [Hitchcock 1976]
Substrates and products in Brevibacillus brevis: ATP + L-aspartate <=> ADP + 4-phospho-L-aspartate [Hitchcock 1976]
Inhibitors (-) in Brevibacillus brevis: L-lysine (concerted feedback inhibition with L-threonine) [Hitchcock 1976]
Specific activity in Brevibacillus brevis: 0.483 units/mg [Hitchcock 1976]
Molecular weight in Brevibacillus brevis: 95000 Da (aspartokinase II) [Hitchcock 1976]; 110000 Da (aspartokinase I) [Hitchcock 1976]
Stability in Brevibacillus brevis: aspartokinase II unstable in absence of L-lysine, both isoenzymes stablized by sulfhydryl reducing agents [Hitchcock 1976]
Purification in Brevibacillus brevis: partially, 2 isoenzymes [Hitchcock 1976]

Protein in Rhodocyclus tenuis: studied in [Truffa-Bachi 1973]
Natural substrates and products in Rhodocyclus tenuis: ATP + L-aspartate <=> ADP + 4-phospho-L-aspartate [Truffa-Bachi 1973]
Inhibitors (-) in Rhodocyclus tenuis: L-lysine [Truffa-Bachi 1973]; L-threonine [Truffa-Bachi 1973]
KM in Rhodocyclus tenuis: 0.9 mM for L-aspartate [Truffa-Bachi 1973]; 3 mM for ATP [Truffa-Bachi 1973]
Molecular weight in Rhodocyclus tenuis: 100000 Da (gel filtration) [Truffa-Bachi 1973]
Stability in Rhodocyclus tenuis: L-lysine, L-threonine or L-methionine protects the enzymic activity against heat inactivation [Truffa-Bachi 1973]

Protein in Deinococcus radiodurans: DR_1365 (Q9RUL9) (DR_1365 (Q9RUL9): Deinococcus radiodurans AK has a different protein structure and a different evolutionary history from Thermus thermophilus AK, the disruption mutant exhibits a similar phenotype and the functions are not different) [Nishida 2007]
Natural substrates and products in Deinococcus radiodurans: ATP + L-aspartate -> ADP + 4-phospho-L-aspartate (disruption analyes of Deinococcus radiodurans AK indicates that the AK is not used for lysine biosynthesis, but for threonine and methionine biosyntheses) [Nishida 2007]
Variants in Deinococcus radiodurans: DR1365 (disruption mutant does not grow in the minimal medium, Deinococcus radiodurans uses DR1365 for biosyntheses of methionine and threonine, but does not use it for lysine biosynthesis, the growth rate is lower than that of the wild type) [Nishida 2007]; AK DR1365 disruption mutant, does not grow in minimal medium, growth rate in minimal medium supplemented with methionine and threonine is identical to that supplemented with methionine, threonine and lysine, this phenotype is similar to a Thermus thermophilus AK TTC0166 disprution mutant [Nishida 2007]
Cloning in Deinococcus radiodurans: DR1365 gene of Deinococcus radiodurans is isolated, after PCR amplification and several steps the amplified DNA fragment is introduced into Deinococcus radiodurans ATCC13939 to generate a DR1365 disruptant. [Nishida 2007]
Application in Deinococcus radiodurans: AK DR1365 is not used for lysine biosynthesis but for threonine and methionine biosynteses, AK TTC0166 in Thermus thermophilus and AK DR1365 in Deinococcus radiodurans have different protein structure and evolutionary origins, but their functions are not different [Nishida 2007]
Names used in Deinococcus radiodurans: AK [Nishida 2007]; aspartate kinase [Nishida 2007]

Protein in Pseudomonas putida: studied in [Truffa-Bachi 1973]
Substrates and products in Pseudomonas putida: ATP + L-aspartate -> ADP + 4-phospho-L-aspartate [Truffa-Bachi 1973]
Inhibitors (-) in Pseudomonas putida: L-lysine [Truffa-Bachi 1973]; L-threonine [Truffa-Bachi 1973]
KM in Pseudomonas putida: 4.8 mM for ATP [Truffa-Bachi 1973]; 4.8 mM for L-aspartate [Truffa-Bachi 1973]
Molecular weight in Pseudomonas putida: 126000 Da (gel filtration) [Truffa-Bachi 1973]

Protein in Amycolatopsis lactamdurans: LC411 [Hernando-Rico 2001]
Inhibitors (-) in Amycolatopsis lactamdurans: L-lysine [Hernando-Rico 2001]; L-threonine [Hernando-Rico 2001]
Subunits in Amycolatopsis lactamdurans: heterodimer (1 * 44108 + 1 * 18145, ask alpha and ask beta, SDS-PAGE) [Hernando-Rico 2001]
Molecular weight in Amycolatopsis lactamdurans: 18145 Da (1 * 44108 + 1 * 18145, ask alpha and ask beta, SDS-PAGE) [Hernando-Rico 2001]; 44108 Da (1 * 44108 + 1 * 18145, ask alpha and ask beta, SDS-PAGE) [Hernando-Rico 2001]
Cloning in Amycolatopsis lactamdurans: ask gene conferred to Escherichia coli DH5alpha transformants [Hernando-Rico 2001]

Protein in Neurospora crassa: studied in [Truffa-Bachi 1973]
Natural substrates and products in Neurospora crassa: ATP + L-aspartate <=> ADP + 4-phospho-L-aspartate [Truffa-Bachi 1973]
Substrates and products in Neurospora crassa: no other natural aminoacids or D-aspartate are substrates of this reaction [Truffa-Bachi 1973]
Metals and ions in Neurospora crassa: Fe2+ [Truffa-Bachi 1973]; Mg2+ [Truffa-Bachi 1973]; Mn2+ [Truffa-Bachi 1973]

Protein in Lemna minor: studied in [Wong 1973b]
Natural substrates and products in Lemna minor: ATP + L-aspartate <=> ADP + 4-phospho-L-aspartate (branched pathway for biosynthesis of isoleucine, threonine, homoserine, methionine and lysine) [Wong 1973b]
Substrates and products in Lemna minor: ATP + L-aspartate <=> ADP + 4-phospho-L-aspartate [Wong 1973b]
Inhibitors (-) in Lemna minor: L-lysine [Wong 1973b]; L-threonine [Wong 1973b]

Protein in Corynebacterium flavescens: N13 [Jetten 1995]
Variants in Corynebacterium flavescens: G345D (mutation in the beta-subunit of the ask gene) [Jetten 1995]
Subunits in Corynebacterium flavescens: heterodimer (1 * 18000 + 1 * 45000, Western blot immunoanalysis) [Jetten 1995]
Molecular weight in Corynebacterium flavescens: 18000 Da (1 * 18000 + 1 * 45000, Western blot immunoanalysis) [Jetten 1995]; 45000 Da (1 * 18000 + 1 * 45000, Western blot immunoanalysis) [Jetten 1995]

Protein in Bradyrhizobium japonicum: studied in [King 2001]
Natural substrates and products in Bradyrhizobium japonicum: ATP + L-aspartate <=> ADP + 4-phospho-L-aspartate [King 2001]
Cloning in Bradyrhizobium japonicum: aspartokinase encoded by lysC, expressed in Escherichia coli HB101 [King 2001]
Purification in Bradyrhizobium japonicum: recombinant enzyme [King 2001]

Protein in Vicia narbonensis: transgenic narbon bean [Demidov 2003]
Natural substrates and products in Vicia narbonensis: ATP + L-aspartate -> ADP + phospho-L-aspartate [Demidov 2003]
Purification in Vicia narbonensis: extraction from cotyledons [Demidov 2003]
Names used in Vicia narbonensis: aspartate kinase [Demidov 2003]

Protein in Nicotiana tabacum: homozygous tobacco plants expressing bacterialAK are crossed with homozygous transgenic tobacco lines expressing F-AtCGS, T-AtCGS (lacking its N-terminus region) or D-AtCGS (lacking 90-nt of the N-terminus region) [Hacham 2008]
Source tissue in Nicotiana tabacum: leaf [Hacham 2008]
Application in Nicotiana tabacum: nutrition (high methionine and methionine metabolite levels are found in tobacco plants expressing bAK/D-AtCGS and bAK/T-AtCGS, this is the result of the enhanced flux of the carbon/amino skeleton towards methionine synthesis, to improve the nutritional quality of crop plants, by increasing the levels of nutritionally important essential amino acids, methionine and threonine, by expressing bAK and F-AtCGS, a significantly higher methionine level could be achieved in plants expressing bAK together with D-AtCGS.) [Hacham 2008]
Names used in Nicotiana tabacum: aspartate kinase [Hacham 2008]

Protein in Aquifex aeolicus / Bdellovibrio bacteriovorus / Chlamydia sp. / Francisella tularensis subsp. novicida / Leptospira borgpetersenii / Leptospira interrogans / Maricaulis maris / Methanopyrus kandleri / Myxococcus xanthus / Pyrococcus furiosus / Thermotoga petrophila: studied in [Lo 2009]
Natural substrates and products in Aquifex aeolicus / Bdellovibrio bacteriovorus / Chlamydia sp. / Francisella tularensis subsp. novicida / Leptospira borgpetersenii / Leptospira interrogans / Maricaulis maris / Methanopyrus kandleri / Myxococcus xanthus / Pyrococcus furiosus / Thermotoga petrophila: ATP + L-aspartate -> ADP + 4-phospho-L-aspartate [Lo 2009]
Names used in Aquifex aeolicus / Bdellovibrio bacteriovorus / Chlamydia sp. / Francisella tularensis subsp. novicida / Leptospira borgpetersenii / Leptospira interrogans / Maricaulis maris / Methanopyrus kandleri / Myxococcus xanthus / Pyrococcus furiosus / Thermotoga petrophila: Ask [Lo 2009]; aspartokinase [Lo 2009]

Protein in Bacillus licheniformis / Cereibacter sphaeroides: studied in [Truffa-Bachi 1973]
Inhibitors (-) in Bacillus licheniformis / Cereibacter sphaeroides: aspartate-beta-semialdehyde [Truffa-Bachi 1973]; L-lysine [Truffa-Bachi 1973]

Protein in Rhodobacter capsulatus / Salmonella enterica subsp. enterica serovar Typhimurium: studied in [Truffa-Bachi 1973]
Natural substrates and products in Rhodobacter capsulatus / Salmonella enterica subsp. enterica serovar Typhimurium: ATP + L-aspartate <=> ADP + 4-phospho-L-aspartate [Truffa-Bachi 1973]
Inhibitors (-) in Rhodobacter capsulatus / Salmonella enterica subsp. enterica serovar Typhimurium: L-lysine [Truffa-Bachi 1973]

Protein in Escherichia coli B / ATCC 11303: studied in [Dawson Funkhouser 1974]
Natural substrates and products in Escherichia coli B / ATCC 11303: ATP + L-aspartate <=> ADP + 4-phospho-L-aspartate (first step in the branched biosynthetic pathway for the synthesis of L-lysine, L-methionine, L-threonine, L-isoleucine and diaminopimelic acid) [Dawson Funkhouser 1974]
Substrates and products in Escherichia coli B / ATCC 11303: ATP + L-aspartate <=> ADP + 4-phospho-L-aspartate [Dawson Funkhouser 1974]

Protein in Bacillus subtilis VB217: VB217, ATCC6051 [Moir 1977]
Natural substrates and products in Bacillus subtilis VB217: ATP + L-aspartate <=> ADP + 4-phospho-L-aspartate (first specific step in the biosynthesis of L-lysine, L-threonine and L-methionine) [Moir 1977]
Substrates and products in Bacillus subtilis VB217: ATP + L-aspartate <=> ADP + 4-phospho-L-aspartate [Moir 1977]

Protein in Streptococcus mutans BHT: studied in [McCarron 1978]
Substrates and products in Streptococcus mutans BHT: ATP + L-aspartate -> ADP + 4-phospho-L-aspartate [McCarron 1978]; strict requirement for ATP as a phosphorylating agent, CTP and GTP are not active [McCarron 1978]

Protein in Escherichia coli W3110: thrA (P00561) [Liu 2020]
Natural substrates and products in Escherichia coli W3110: ATP + L-aspartate -> ADP + 4-phospho-L-aspartate [Liu 2020]
Substrates and products in Escherichia coli W3110: the bifunctional enzyme also exhibits L-homoserine dehydrogenase activity, EC 1.1.1.3 [Liu 2020]

Protein in Thermotoga maritima ATCC 43589 / Thermotoga maritima DSM 3109 / Thermotoga maritima JCM 10099: TM_0547 (Q9WZ17) [Ohshida 2018]
Natural substrates and products in Thermotoga maritima ATCC 43589 / Thermotoga maritima DSM 3109 / Thermotoga maritima JCM 10099: ATP + L-aspartate -> ADP + 4-phospho-L-aspartate [Ohshida 2018]
Substrates and products in Thermotoga maritima ATCC 43589 / Thermotoga maritima DSM 3109 / Thermotoga maritima JCM 10099: the bifunctional enzyme also exhibits L-homoserine dehydrogenase activity, EC 1.1.1.3. It shows substantial activities of both aspartate kinase (AK) and homoserine dehydrogenase (HseDH) [Ohshida 2018]

Protein in Escherichia coli ATCC 9723: 9723 (ATCC) [Starnes 1972]
Natural substrates and products in Escherichia coli ATCC 9723: ATP + L-aspartate <=> ADP + 4-phospho-L-aspartate [Starnes 1972]

Protein in Paenibacillus polymyxa 63 / ATCC 25901: i.e. Paenibacillus polymyxa [Biswas 1973]
Natural substrates and products in Paenibacillus polymyxa 63 / ATCC 25901: ATP + L-aspartate <=> ADP + 4-phospho-L-aspartate [Biswas 1973]

Protein in Azotobacter sp. / Bacillus cereus: studied in [Truffa-Bachi 1973]
Inhibitors (-) in Azotobacter sp. / Bacillus cereus: L-lysine [Truffa-Bachi 1973]

Protein in Rhodospirillum rubrum: studied in [Truffa-Bachi 1973]
Natural substrates and products in Rhodospirillum rubrum: ATP + L-aspartate <=> ADP + 4-phospho-L-aspartate [Truffa-Bachi 1973]

Protein in [Brevibacterium] flavum: studied in [Truffa-Bachi 1973]
Inhibitors (-) in [Brevibacterium] flavum: L-lysine (concerted feedback inhibition with L-threonine) [Truffa-Bachi 1973]

Protein in Thermus thermophilus AT-62: AT-62 [Saiki 1977]
Natural substrates and products in Thermus thermophilus AT-62: ATP + L-aspartate <=> ADP + 4-phospho-L-aspartate [Saiki 1977]

Protein in Bradyrhizobium japonicum I110proC: studied in [King 2001]
Natural substrates and products in Bradyrhizobium japonicum I110proC: ATP + L-aspartate <=> ADP + 4-phospho-L-aspartate [King 2001]

Protein in Saccharomyces cerevisiae HT1(pIVUts31d): feedback-resistent aspartate kinase [Velasco 2005]
Natural substrates and products in Saccharomyces cerevisiae HT1(pIVUts31d): ATP + L-aspartate -> ADP + phospho-L-aspartate [Velasco 2005]

Protein in Saccharomyces cerevisiae SG211: contains HOM3-R7 allel, insensitive to threonine [Velasco 2005]
Natural substrates and products in Saccharomyces cerevisiae SG211: ATP + L-aspartate -> ADP + phospho-L-aspartate [Velasco 2005]

Protein in Lactiplantibacillus plantarum NCIMB 8826: studied in [Cahyanto 2006]
Substrates and products in Lactiplantibacillus plantarum NCIMB 8826: ATP + L-aspartate -> ADP + 4-phospho-L-aspartate [Cahyanto 2006]

Protein in Streptomyces albulus CR1: ask (Q0KJ33) (ask (Q0KJ33): homologous expression in Streptomyces albulus CR1, expression with pQE30 plasmid in Escherichia coli M15 (pREP4)) [Hamano 2007]
Natural substrates and products in Streptomyces albulus CR1: ATP + L-aspartate -> ADP + 4-phospho-L-aspartate [Hamano 2007]

Protein in Deinococcus radiodurans R1 / ATCC 13939 / DSM 20539: DR_1365 (Q9RUL9) (DR_1365 (Q9RUL9): Deinococcus radiodurans AK has a different protein structure and a different evolutionary history from Thermus thermophilus AK, the disruption mutant exhibits a similar phenotype and the functions are not different) [Nishida 2007]
Natural substrates and products in Deinococcus radiodurans R1 / ATCC 13939 / DSM 20539: ATP + L-aspartate -> ADP + 4-phospho-L-aspartate (disruption analyes of Deinococcus radiodurans AK indicates that the AK is not used for lysine biosynthesis, but for threonine and methionine biosyntheses) [Nishida 2007]

Protein in Bdellovibrio bacteriovorus HD100 / Francisella tularensis subsp. novicida U112 / Maricaulis maris MCS10: studied in [Lo 2009]
Natural substrates and products in Bdellovibrio bacteriovorus HD100 / Francisella tularensis subsp. novicida U112 / Maricaulis maris MCS10: ATP + L-aspartate -> ADP + 4-phospho-L-aspartate [Lo 2009]

Protein in Corynebacterium glutamicum ATCC 13032: lysC (P26512) (gene lysC) [Viswanath 2016]
Natural substrates and products in Corynebacterium glutamicum ATCC 13032: ATP + L-aspartate -> ADP + 4-phospho-L-aspartate [Viswanath 2016]

Protein in Bacillus subtilis 168: lysC (P08495) (gene lysC) [Wang 2015]
Natural substrates and products in Bacillus subtilis 168: ATP + L-aspartate -> ADP + 4-phospho-L-aspartate [Wang 2015]

Protein in Corynebacterium glutamicum ATCC 13869: gene lysC [Dong 2016]
Natural substrates and products in Corynebacterium glutamicum ATCC 13869: ATP + L-aspartate -> ADP + 4-phospho-L-aspartate [Dong 2016]

Protein in Corynebacterium pekinense ATCC 13032: studied in [Gao 2019]
Natural substrates and products in Corynebacterium pekinense ATCC 13032: ATP + L-aspartate -> ADP + 4-phospho-L-aspartate [Gao 2019]

Protein in no activity in Edwardsiella sp. / no activity in Providencia sp.: studied in [Truffa-Bachi 1973]

Protein in Corynebacterium flavescens N13: N13 [Jetten 1995]

Protein in Amycolatopsis lactamdurans LC411: LC411 [Hernando-Rico 2001]

Protein in no activity in Streptomyces akiyoshiensis: producer strain of 5-hydroxy-4-oxonorvaline [Hernando-Rico 2001]

Protein in Mycobacterium tuberculosis H37Rv: ask (P9WPX3) [Yang 2011]

Protein in Escherichia coli LATR11: lysC (P08660) (strain LATR11 is derived from the wild-type strain Escherichia coli MG1655) [Xu 2016]

References:
[Zhang 2000] Zhang, W.W.; Jiang, W.H.; Zhao, G.P.; Yang, Y.L.; Chiao, J.S. Expression in Escherichia coli, purification and kinetic analysis of the aspartokinase and aspartate semialdehyde dehydrogenase from the rifamycin SV-producing Amycolatopsis mediterranei U32 (2000), Appl. Microbiol. Biotechnol., 54, 52-58.
[Starnes 1972] Starnes, W.L.; Munk, P.; Maul, S.B.; Cunningham, G.N.; Cox, D.J.; Shive, W. Threonine-sensitive aspartokinase-homoserine dehydrogenase complex, amino acid composition, molecular weight, and subunit composition of the complex (1972), Biochemistry, 11, 677-687.
[Biswas 1973] Biswas, C.; Paulus, H. Multivalent feedback inhibition of aspartokinase in Bacillus polymyxa. IV. Arrangement and function of the subunits (1973), J. Biol. Chem., 248, 2894-2900.
[Truffa-Bachi 1973] Truffa-Bachi, P. Microbial aspartokinases (1973), The Enzymes, 3rd Ed. (Boyer, P. D. , ed. ), 8, 509-553.
[Wong 1973b] Wong, K.F.; Dennis, D.T. Aspartokinase in Lenna minor L. (1973), Plant Physiol., 51, 327-331.
[Dawson Funkhouser 1974] Dawson Funkhouser, J.; Abraham, A.; Smith, V.A.; Smith W.G. Kinetic and molecular properties of lysine-sensitive aspartokinase. Factors influencing the lysine-mediated association reaction and their relationship to the cooperativity of lysine inhibition (1974), J. Biol. Chem., 249, 5478-5484.
[Hitchcock 1976] Hitchcock, M.J.M.; Hodgson, B. Lysine- and lysine-plus-threonine-inhibitable aspartokinases in Bacillus brevis (1976), Biochim. Biophys. Acta, 445, 350-363.
[Moir 1977] Moir, D.; Paulus, H. Properties and subunit structure of aspartokinase II from Bacillus subtilis VB217 (1977), J. Biol. Chem., 252, 4648-4654.
[Saiki 1977] Saiki, T.; Yamazumi, K.; Arima, K. Aspartokinase of an extreme thermophile Thermus flavus partial purification and some properties (1977), Agric. Biol. Chem., 41, 1651-1655.
[McCarron 1978] McCarron, R.M.; Chang, Y.F. Aspartokinase of Streptococcus mutans: purification, properties, and regulation (1978), J. Bacteriol., 134, 483-491.
[Jetten 1995] Jetten, M.S.M.; Follettie, M.T.; Sinskey, A.J. Effect of different levels of aspartokinase on the lysine production by Corynebacterium lactofermentum (1995), Appl. Microbiol. Biotechnol., 43, 76-82.
[Hernando-Rico 2001] Hernando-Rico, V.; Martin, J.F.; Santamarta, I.; Liras, P. Structure of the ask-asd operon and formation of aspartokinase subunits in the cephamycin producer \"Amycolatopsis lactamdurans\" (2001), Microbiology, 147, 1547-1555.
[King 2001] King, N.D.; O'Brian, M.R. Evidence for direct interaction between enzyme INtr and aspartokinase to regulate bacterial oligopeptide transport (2001), J. Biol. Chem., 276, 21311-21316.
[Demidov 2003] Demidov, D.; Horstmann, C.; Meixner, M.; Pickardt, T.; Saalbach, I.; Galili, G.; Muentz, K. Additive effects of the feed-back insensitive bacterial aspartate kinase and the Brazil nut 2S albumin on the methionine content of transgenic narbon bean (Vicia narbonensis L.) (2003), Mol. Breed., 11, 187-201.
[Velasco 2005] Velasco, I.; Arevalo-Rodriguez, M.; Marina, P.; Calderon, I.L. A new mutation in the yeast aspartate kinase induces threonine accumulation in a temperature-regulated way (2005), Yeast, 22, 99-110.
[Cahyanto 2006] Cahyanto, M.N.; Kawasaki, H.; Nagashio, M.; Fujiyama, K.; Seki, T. Regulation of aspartokinase, aspartate semialdehyde dehydrogenase, dihydrodipicolinate synthase and dihydrodipicolinate reductase in Lactobacillus plantarum (2006), Microbiology, 152, 105-112.
[Hamano 2007] Hamano, Y.; Nicchu, I.; Shimizu, T.; Onji, Y.; Hiraki, J.; Takagi, H. varepsilon-Poly-L-lysine producer, Streptomyces albulus, has feedback-inhibition resistant aspartokinase (2007), Appl. Microbiol. Biotechnol., 76, 873-882.
[Nishida 2007] Nishida, H.; Narumi, I. Phylogenetic and disruption analyses of aspartate kinase of Deinococcus radiodurans (2007), Biosci. Biotechnol. Biochem., 71, 1015-1020.
[Hacham 2008] Hacham, Y.; Matityahu, I.; Schuster, G.; Amir, R. Overexpression of mutated forms of aspartate kinase and cystathionine gamma-synthase in tobacco leaves resulted in the high accumulation of methionine and threonine (2008), Plant J., 54, 260-271.
[Lo 2009] Lo, C.C.; Bonner, C.A.; Xie, G.; DSouza, M.; Jensen, R.A. Cohesion group approach for evolutionary analysis of aspartokinase, an enzyme that feeds a branched network of many biochemical pathways (2009), Microbiol. Mol. Biol. Rev., 73, 594-651.
[Yang 2011] Yang, Q.; Yu, K.; Yan, L.; Li, Y.; Chen, C.; Li, X. Structural view of the regulatory subunit of aspartate kinase from Mycobacterium tuberculosis (2011), Protein Cell, 2, 745-754.
[Viswanath 2016] Viswanath, B.; Rajagopal, S.; Basha, P.; Rao, D.; Begum, P.; Rajakumari, D.; Razak, M. Enhancing the activity of aspartate kinase for an overproduction of L-lysine by Corynebacterium glutamicum (2016), Am. J. Biochem. Mol. Biol., 6, 33-44.
[Wang 2015] Wang, J.; Gao, D.; Yu, X.; Li, W.; Qi, Q. Evolution of a chimeric aspartate kinase for L-lysine production using a synthetic RNA device (2015), Appl. Microbiol. Biotechnol., 99, 8527-8536.
[Dong 2016] Dong, X.; Zhao, Y.; Zhao, J.; Wang, X. Characterization of aspartate kinase and homoserine dehydrogenase from Corynebacterium glutamicum IWJ001 and systematic investigation of L-isoleucine biosynthesis (2016), J. Ind. Microbiol. Biotechnol., 43, 873-885.
[Xu 2016] Xu, J.; Han, M.; Ren, X.; Zhang, W. Modification of aspartokinase III and dihydrodipicolinate synthetase increases the production of L-lysine in Escherichia coli (2016), Biochem. Eng. J., 114, 79-86 .
[Liu 2020] Liu, P.; Zhang, B.; Yao, Z.H.; Liu, Z.Q.; Zheng, Y.G. Multiplex design of the metabolic network for production of L-homoserine in Escherichia coli (2020), Appl. Environ. Microbiol., 86, e01477-20 .
[Ohshida 2018] Ohshida, T.; Koba, K.; Hayashi, J.; Yoneda, K.; Ohmori, T.; Ohshima, T.; Sakuraba, H. A novel bifunctional aspartate kinase-homoserine dehydrogenase from the hyperthermophilic bacterium, Thermotoga maritima (2018), Biosci. Biotechnol. Biochem., 82, 2084-2093 .
[Yang 2021] Yang, Q.Q.; Yu, W.H.; Wu, H.Y.; Zhang, C.Q.; Sun, S.S.; Liu, Q.Q. Lysine biofortification in rice by modulating feedback inhibition of aspartate kinase and dihydrodipicolinate synthase (2021), Plant Biotechnol. J., 19, 490-501 .
[Gao 2019] Gao, Y.; Han, C.; Liu, C.; Wang, J.; Zhao, L.; Fang, L.; Min, W. Enzymatic characterization and molecular mechanism of a novel aspartokinase mutant M372I/T379W from Corynebacterium pekinense (2019), RSC Adv., 9, 21344-21354 .